Pathway figure: Nrf2/ARE signaling pathway, mitochondrial ROS, and NLRP3 inflammasome in renal tubular epithelial cells under high lipid conditions
Paper: Activation of the Nrf2/ARE signaling pathway ameliorates hyperlipidemia-induced renal tubular epithelial cell injury by inhibiting mtROS-mediated NLRP3 inflammasome activation. Xu-shun Jiang, et al. Front Immunol. 2024;15(NA). PMC11076710, F9
Candidate Homo sapiens genes, from OCR of the figure and alias matching: KEAP1, NQO1, NLRP3

Caption: Schematic diagram of Nrf2/ARE signaling pathway, mitochondrial ROS, and NLRP3 inflammasome in renal tubular epithelial cells under high lipid conditions. Activation of Nrf2/ARE antioxidant signaling protects against high-lipid-induced renal tubular epithelial cell damage by inhibiting mtROS-mediated NLRP3 inflammasome activation
